NAD(+) biosynthesis in Thermomicrobium roseum (strain ATCC 27502 / DSM 5159 / P-2)

Class: Cofactor biosynthesis

Sub-pathway: deamido-NAD(+) from nicotinate D-ribonucleotide
Step 1 of 1: Probable nicotinate-nucleotide adenylyltransferase, gene nadD (trd_0651), UniProt B9KYU7, EC 2.7.7.18
  nicotinate beta-D-ribonucleotide + ATP + H(+) = deamido-NAD(+) + diphosphate [RHEA:22860]
  Evidence for the pathway: by sequence model
